# N,N-Dimethylglycine
KEGG compound C01026
Also called: Dimethylglycine

## Properties
- Formula: C4H9NO2
- Exact mass: 103.0633
- Mol weight: 103.12

## Reactions
- N,N-Dimethylglycine + Tetrahydrofolate + Oxygen <=> Sarcosine + 5,10-Methylenetetrahydrofolate + Hydrogen peroxide (R01564, EC 1.5.3.10)
- N,N-Dimethylglycine + Tetrahydrofolate + Electron-transferring flavoprotein <=> Sarcosine + 5,10-Methylenetetrahydrofolate + Reduced electron-transferring flavoprotein (R01565, EC 1.5.8.4)
- Betaine + L-Homocysteine <=> N,N-Dimethylglycine + L-Methionine (R02821, EC 2.1.1.5)
- S-Adenosyl-L-methionine + Sarcosine <=> S-Adenosyl-L-homocysteine + N,N-Dimethylglycine (R07243, EC 2.1.1.156, 2.1.1.157)
- S-Adenosyl-L-methionine + N,N-Dimethylglycine <=> S-Adenosyl-L-homocysteine + Betaine (R07244, EC 2.1.1.157, 2.1.1.161)
- 2 S-Adenosyl-L-methionine + Glycine <=> 2 S-Adenosyl-L-homocysteine + N,N-Dimethylglycine (R10060, EC 2.1.1.156)
- Betaine + Co(I) corrinoid protein <=> N,N-Dimethylglycine + Methyl-Co(III) corrinoid protein (R12787, EC 2.1.1.376)
- Betaine + NADH + H+ + Oxygen <=> N,N-Dimethylglycine + NAD+ + Formaldehyde + H2O (R13016, EC 1.14.13.251)
- N,N-Dimethylglycine + 2 Oxidized ferredoxin + H2O <=> Sarcosine + Formaldehyde + 2 Reduced ferredoxin + 2 H+ (R13028, EC 1.5.7.3)

## Pathways
- Glycine, serine and threonine metabolism (map00260)
- One carbon pool by folate (map00670)
- Metabolic pathways (map01100)
- Folate transport and metabolism (map04981)

## Modules
- Betaine metabolism, animals, betaine => glycine (M00974)
- Betaine degradation, bacteria, betaine => pyruvate (M00975)

## Networks
- Folate metabolism (nt06038)

## Cross-references
- CAS: 1118-68-9
- PubChem: 4271
- ChEBI: 17724
- PDB-CCD: DMG[PDBj]
- NIKKAJI: J135.420E
